Complex: HSPA8-PA2G4-STUB1 complex
Species: Homo sapiens
Database: CORUM
Description: P42 PA2G4 (Ebp1) regulates the proteasomal degradation of the p85 regulatory subunit of PI3K by recruiting a chaperone-E3 ligase complex HSP70/CHIP.
Synonyms: CHIP-EBP1-HSP70 complex
Functions: proteasomal protein catabolic process
Disease: P42 PA2G4 (Ebp1) represses tumorigenesis in vivo through downregulation of p85.
Cell line: HEK293T cells
Purification: anti tag coimmunoprecipitation
Reference: PMID 24651434

Subunits (3):
- HSPA8 (heat shock protein family A (Hsp70) member 8): Heat shock cognate 71 kDa protein
- PA2G4 (proliferation-associated 2G4): Proliferation-associated protein 2G4
- STUB1 (STIP1 homology and U-box containing protein 1): E3 ubiquitin-protein ligase CHIP
